Left side:
- GDP-alpha-D-mannose [GDP-α-D-mannose(2−)]: CHEBI:57527; formula C16H23N5O16P2, charge -2; SMILES Nc1nc2c(ncn2[C@@H]2O[C@H](COP(=O)([O-])OP(=O)([O-])O[C@H]3O[C@H](CO)[C@@H](O)[C@H](O)[C@@H]3O)[C@@H](O)[C@H]2O)c(=O)[nH]1
- H2O [water]: CHEBI:15377; formula H2O, charge 0; SMILES O
Right side:
- D-mannose [D-mannopyranose]: CHEBI:4208; formula C6H12O6, charge 0; SMILES OC[C@H]1OC(O)[C@@H](O)[C@@H](O)[C@@H]1O
- GDP [GDP(3−)]: CHEBI:58189; formula C10H12N5O11P2, charge -3; SMILES Nc1nc2c(ncn2[C@@H]2O[C@H](COP(=O)([O-])OP(=O)([O-])[O-])[C@@H](O)[C@H]2O)c(=O)[nH]1
- H(+) [hydron]: CHEBI:15378; formula H, charge 1; SMILES [H+]
Reaction SMILES (left to right): NC1=NC2=C(N=CN2[C@@H]2O[C@H](COP(=O)([O-])OP(=O)([O-])O[C@H]3O[C@H](CO)[C@@H](O)[C@H](O)[C@@H]3O)[C@@H](O)[C@H]2O)C(=O)N1.[H]O[H]>>OC[C@H]1OC(O)[C@@H](O)[C@@H](O)[C@@H]1O.NC1=NC2=C(N=CN2[C@@H]2O[C@H](COP(=O)([O-])OP(=O)([O-])[O-])[C@@H](O)[C@H]2O)C(=O)N1.[H+]
Status: approved, chemically balanced.

Enzymes curated in Swiss-Prot (6 proteins, 5 organisms):
- Escherichia coli (strain K12): gmm, GDP-mannose mannosyl hydrolase (P32056; experimental; PMID:10913267, PMID:23481913, PMID:7592609)
- Escherichia coli O157:H7: wbdQ, GDP-mannose mannosyl hydrolase WbdQ/WbhG (O85341); gmm, GDP-mannose mannosyl hydrolase (P65552; by sequence model)
- Salmonella typhi: gmm, GDP-mannose mannosyl hydrolase (Q8Z5H2; by sequence model)
- Salmonella typhimurium (strain LT2 / SGSC1412 / ATCC 700720): gmm, GDP-mannose mannosyl hydrolase (Q9F7A2; by sequence model)
- Shigella flexneri: gmm, GDP-mannose mannosyl hydrolase (P65553; by sequence model)

Literature: PMID:16981689, PMID:10913267, PMID:11926828, PMID:12196023

These participants make up RHEA:28102: GDP-alpha-D-mannose + H2O = D-mannose + GDP + H(+)
Gene Ontology function: GO:0008727 GDP-mannose mannosyl hydrolase activity
Cross-references: EcoCyc GDPMANMANHYDRO-RXN; MetaCyc GDPMANMANHYDRO-RXN
